# Neuron-specific vesicular protein calcyon (gene CALY, UniProt Q9NYX4, HMDBP07536, locus 10q26.3)

Organism: Homo sapiens
Location: Cell membrane; Single-pass membrane protein; Single-pass membrane protein; Cytoplasmic vesicle membrane
General function: Involved in dopamine receptor binding
Specific function: Interacts with clathrin light chain A and stimulates clathrin self-assembly and clathrin-mediated endocytosis
Domains: Calcyon (PF06387)

## Associated metabolites
Calcium; Dopamine; Apomorphine (PMID 11752352); Trifluoperazine (PMID 11752352, 945467, 17407813)

## Gene Ontology
Component: membrane part; cell part; intrinsic to membrane; integral to membrane
Function: g-protein-coupled receptor binding; dopamine receptor binding; binding; receptor binding; protein binding
Process: signaling; dopamine receptor signaling pathway; g-protein coupled receptor protein signaling pathway; cell surface receptor linked signaling pathway; signaling pathway

## References
PMID 15489334, PMID 17081983, PMID 15164054, PMID 10698743, PMID 17170272, PMID 12622665, PMID 14534309, PMID 16595675